References for The Heavy Pnictogenium Cation-Anion Carrier (HPC-AC) Family (TC 2.B.57)
============================================================

Park, G., D.J. Brock, J.P. Pellois, and F.P. Gabbaï. (2019). Heavy Pnictogenium Cations as Transmembrane Anion Transporters in Vesicles and Erythrocytes. Chem 5: 2215-2227.
Plajer, A.J., J. Zhu, P. Pröhm, F.J. Rizzuto, U.F. Keyser, and D.S. Wright. (2020). Conformational Control in Main Group Phosphazane Anion Receptors and Transporters. J. Am. Chem. Soc. 142: 1029-1037.